Relations of Homo sapiens CD4 in Comparative Toxicogenomics Database, through Pathway Commons
Pathway Commons computed the links between genes from records about chemicals. Many just mean that two genes share a chemical or a treatment in the cited papers.

CD4 controls expression of CXCL1 [PMID 21949094].
CD4 is affected by 17alpha-ethynylestradiol [PMID 10813102]; 2-naphthylamine [PMID 18247414]; 5-aza-2'-deoxycytidine [PMID 19194470]; Licochalcone B [PMID 33647349]; Nicotine [PMID 18247414]; Zinc deficiency [PMID 16979875]; aflatoxin B1 [PMID 27153756]; all-trans-retinoic acid [PMID 17361223, 33167477]; asbestos [PMID 22398240]; benzo[a]pyrene [PMID 18247414, 20504355, 27901495]; cadmium dichloride [PMID 12160620]; cyclosporin A [PMID 27989131]; dexamethasone [PMID 11408767, 20363256]; dienogest [PMID 10813102]; lead(0) [PMID 31636367]; methotrexate [PMID 15476228]; mifepristone [PMID 20363256]; nickel atom [PMID 24768652, 25583101]; phorbol 13-acetate 12-myristate [PMID 16979875]; rimexolone [PMID 20363256]; sodium arsenite [PMID 16275621, 17879257]; sulindac sulfide [PMID 12734198]; theophylline [PMID 11408767].